N-acetylneuraminate degradation in Streptococcus pyogenes serotype M1

Class: Amino-sugar metabolism

Sub-pathway: D-fructose 6-phosphate from N-acetylneuraminate
Step 3 of 5: N-acetylmannosamine-6-phosphate 2-epimerase, gene nanE (SPy_0251), UniProt P65522, EC 5.1.3.9
  an N-acyl-D-mannosamine 6-phosphate => an N-acyl-D-glucosamine 6-phosphate [RHEA:23932]
  aldehydo-N-acetyl-D-mannosamine 6-phosphate => N-acetyl-D-glucosamine 6-phosphate [RHEA:25257]
  Function: Epimerase involved in the degradation of sialic acid. Converts N-acetylmannosamine-6-phosphate (ManNAc-6-P) to N-acetylglucosamine-6-phosphate (GlcNAc-6-P).
  Evidence for the pathway: by sequence model
Step 5 of 5: Glucosamine-6-phosphate deaminase, gene nagB (SPy_1399), UniProt Q99Z50, EC 3.5.99.6
  alpha-D-glucosamine 6-phosphate + H2O = beta-D-fructose 6-phosphate + NH4(+) [RHEA:12172]
  Function: Catalyzes the reversible isomerization-deamination of glucosamine 6-phosphate (GlcN6P) to form fructose 6-phosphate (Fru6P) and ammonium ion.
  Evidence for the pathway: by sequence model
